Enzyme: L-glutamine:2-deoxy-scyllo-inosose aminotransferase
EC 2.6.1.100
Class: Transferases > Transferring nitrogenous groups > Transaminases
Systematic name: L-glutamine:2-deoxy-scyllo-inosose aminotransferase
Also called: btrR (gene name); neoB (gene name); kanB (gene name)

## Reaction
- L-glutamine + 2-deoxy-scyllo-inosose = 2-oxoglutaramate + 2-deoxy-scyllo-inosamine

## Reactions in KEGG
- 2-Deoxy-scyllo-inosose + L-Glutamine <=> 2-Deoxy-scyllo-inosamine + 2-Oxoglutaramate (R08890)

## Substrates
- L-glutamine; 2-deoxy-scyllo-inosose

## Products
- 2-oxoglutaramate; 2-deoxy-scyllo-inosamine

## Pathways
- Neomycin, kanamycin and gentamicin biosynthesis (map00524)
- Biosynthesis of secondary metabolites (map01110)

## Comment
- Involved in the biosynthetic pathways of several clinically important aminocyclitol antibiotics, including kanamycin, butirosin, neomycin and ribostamycin. Also catalyses EC 2.6.1.101, L-glutamine:5-amino-2,3,4-trihydroxycyclohexanone aminotransferase [2].

## Orthologs
- L-glutamine:2-deoxy-scyllo-inosose/3-amino-2,3-dideoxy-scyllo-inosose aminotransferase (btrR, neoB, K13547)

## History
- EC 2.6.1.100 created 2013

## References
- Tamegai H et al. First identification of Streptomyces genes involved in the biosynthesis of 2-deoxystreptamine-containing aminoglycoside antibiotics--genetic and evolutionary analysis of L-glutamine:2-deoxy-scyllo-inosose aminotransferase genes. J Antibiot (Tokyo) 55:1016-8 (2002) PMID:12546424
- Huang F et al. The neomycin biosynthetic gene cluster of Streptomyces fradiae NCIMB 8233: characterisation of an aminotransferase involved in the formation of 2-deoxystreptamine. Org Biomol Chem 3:1410-8 (2005) PMID:15827636
- Kudo F et al. Biosynthesis of 2-deoxystreptamine by three crucial enzymes in Streptomyces fradiae NBRC 12773. J Antibiot (Tokyo) 58:766-74 (2005) PMID:16506694
- Jnawali HN et al. Functional characterization of kanB by complementing in engineered Streptomyces fradiae Deltaneo6::tsr. Biotechnol Lett 31:869-75 (2009) PMID:19219581
